Metabolic pathway for GDP-fucose synthesis in Saccharomyces cerevisiae [17]
Metabolic engineering of microbes for oligosaccharide and polysaccharide synthesis. Anne Ruffing, et al. Microb Cell Fact. 2006;5:25-25. PMC1544344, F8

Metabolic pathway for GDP-fucose synthesis in Saccharomyces cerevisiae [17]. Enzymes – 1: GDP-mannose-4,6-dehydratase (Gmd), 2: GDP-4-keto-6-deoxy-mannose-3,5-epimerase (GmeR), 3: 4-reductase (GmeR), 4: GDP-fucose pyrophosphorylase, 5: fucose kinase.
